2,2-(2-chlorophenyl-4'-chlorophenyl)-1,1-dichloroethene
Bos taurus, Comparative Toxicogenomics Database, MeSH C054919

2,2-(2-chlorophenyl-4'-chlorophenyl)-1,1-dichloroethene results in increased expression of mRNA:
- OXT, PAM (PMID 19383538)
